A compound

Properties:
* Formula: C7H13N2O2SR2

Reactions:
* S-Adenosyl-L-methionine + [Cytochrome c] methionine <=> S-Adenosyl-L-homocysteine + this compound (R04717, EC 2.1.1.123)

Name of this compound: [Cytochrome c] S-methylmethionine
KEGG compound C05319
Also called: [Cytochrome c] S-methyl-L-methionine

Comment:
* Generic compound in reaction hierarchy

Cross-references:
* PubChem: 7701
